Pimeloyl-CoA biosynthesis in Desulfovibrio desulfuricans (strain ATCC 27774 / DSM 6949 / MB)

Class: Metabolic intermediate metabolism

Sub-pathway: pimeloyl-CoA from pimelate
Step 1 of 1: 6-carboxyhexanoate--CoA ligase, gene bioW (Ddes_0424), UniProt B8J3V1, EC 6.2.1.14
  heptanedioate + ATP + CoA = 6-carboxyhexanoyl-CoA + AMP + diphosphate [RHEA:14781]
  Cofactors: Mg(2+)
  Evidence for the pathway: by sequence model
